SIF2 (SGD:S000000307)
GO-CAM causal activity model. Organism: Saccharomyces cerevisiae S288C.

Annotated activities:
- SIF2 acts in positive regulation of stress-activated MAPK cascade [mutant phenotype: PMID 18487345]
- SIF2 acts in regulation of DNA-templated transcription [mutant phenotype: PMID 19379692]
- SIF2 has no recorded molecular function [no data found: GO_REF:0000015]
- SIF2 acts in negative regulation of meiotic nuclear division [physical interaction: PMID 11711434]
Other statements:
- SIF2 (located in nucleus) [direct assay: PMID 9651685]
- SIF2 (part of Rpd3L-Expanded complex) [high throughput direct assay: PMID 19040720]
- SIF2 (part of Set3 complex) [direct assay: PMID 11711434]